Organism: Arabidopsis thaliana
Source: AraCyc PMN 17

Steps:
1. phosphoenolpyruvate + D-erythrose 4-phosphate + H2O <=> 3-deoxy-D-arabino-heptulosonate 7-phosphate + phosphate (EC 2.5.1.54)
   enzyme: 3-deoxy-7-phosphoheptulonate synthase, encoded by AT1G22410
   enzyme: 3-deoxy-7-phosphoheptulonate synthase, encoded by DHS2 (AT4G33510); evidence: PMID 1681544. Note: The cDNA encoding 3-deoxy-D-arabino-heptulosonate 7-phosphate synthase (DHS2) was identified and isolated from Arabidopsis thaliana [PMID 1681544]. The molecular function was confirmed by functional complementation of DHS deficient yeast mutants [PMID 1681544]. The enzyme catalyzes the first committed step in the biosynthesis of aromatic amino acids, i.e. the condensation of phosphoenolpyruvate and erythrose 4-phosphate to yield 3-deoxy-D-arabino-heptulosonate 7-phosphate (DAHP). In contrast to the other gene encoding 3-deoxy-D-arabino-heptulosonate 7-phosphate synthase in Arabidopsis DHS1, DHS2 was not induced in response to wounding and bacterial pathogens (Pseudomonas syringae) indicating distinct physiological roles.
   enzyme: 3-deoxy-7-phosphoheptulonate synthase, encoded by DHS1 (AT4G39980); activated by L-dithiothreitol; evidence: PMID 1681544, 12177500. Note: The cDNA encoding 3-deoxy-D-arabino-heptulosonate 7-phosphate synthase (DHS1) was identified and isolated from Arabidopsis thaliana [PMID 1681544]. The molecular function was confirmed by functional complementation of DHS deficient yeast mutants [PMID 1681544] and recombinant expression in E. coli [PMID 12177500]. The enzyme catalyzes the first committed step in the biosynthesis of aromatic amino acids, i.e. the condensation of phosphoenolpyruvate and erythrose 4-phosphate to yield 3-deoxy-D-arabino-heptulosonate 7-phosphate (DAHP). DHS1 was induced in response to wounding and bacterial pathogens (Pseudomonas syringae) whereas the other gene encoding 3-deoxy-D-arabino-heptulosonate 7-phosphate synthase in Arabidopsis, i.e. DHS2 was not indicating distinct physiological roles.
2. 3-deoxy-D-arabino-heptulosonate 7-phosphate => 3-dehydroquinate + phosphate (EC 4.2.3.4)
   enzyme: 3-dehydroquinate synthase, encoded by AT5G66120

Genes (4): AT1G22410, DHS2, DHS1, AT5G66120

The pathway described above is: 3-dehydroquinate biosynthesis I

Identifier: PWY-6164
Pathway class: 3-Dehydroquinate Biosynthesis
Part of: chorismate biosynthesis I
Linked pathways: 3-dehydroquinate -> chorismate biosynthesis from 3-dehydroquinate; D-erythrose 4-phosphate -> pentose phosphate pathway (non-oxidative branch) I
References: PMID 1681544, 16963634

Summary:
Supporting evidence for this pathway in Arabidopsis thaliana col: This pathway is on the list of Common Viridiplantae Pathways (CVP) generated for the COMET project, which includes pathways that are thought to be present in all or most Viridiplantae species including algae. All UPP pathways are automatically imported into databases regardless of Pathologic predictions. Summary from MetaCyc: Chorismate is an intermediate in the synthesis of three amino acids: L-phenylalanine, L-tyrosine and L-tryptophan. In addition it is a precursor of folic acid, ubiquinone, menaquinone, and enterochelin [PMID 4200844]. Chorismate is synthesized from 3-dehydroquinate, which can be synthesized in different pathways in different organisms. In this pathway, which describes 3-dehydroquinate biosynthesis in bacteria, it is synthesized from the common central metabolism intermediate D-erythrose 4-phosphate in two steps. The pathway describes the first part of the shikimate pathway (see chorismate biosynthesis I), and is found in prokaryotes (mostly bacteria) and several eukaryotes, including ascomycete fungi, apicomplexans, plants and algae [PMID 16963634]. In Escherichia coli, the first reaction in the pathway is catalyzed by three separate enzymes, each of which is subject to feedback inhibition by one of the three amino acids that are synthesized from chorismate - L-phenylalanine, L-tyrosine and L-tryptophan. The enzyme subject to regulation by tryptophan (encoded by EG10080) cannot be inhibited more than 60 percent, ensuring that sufficient enzymatic activity is present to permit synthesis of the other four metabolites synthesized from chorismate even in the presence of all three amino acids.
